Candidate Homo sapiens genes, from OCR of the figure and alias matching: TLR1, MAP3K5, MAP2K4, MAP2K6, MAP2K3, MAPK1, MAPK3, MAPK11, MAPK12, MAPK13, MAPK14, MAPK8, MAPK9, MAPK10, CRK, AIMP2, GRAP2, AHSA1, POLDIP2, NINL, ADSL

Caption: Schematic diagram showing Toll pathway in C. elegans. (Created in https://BioRender.com)
Paper: Current understanding of immune-like responses in worms. Abdul Qadeer, et al. Comp Immunol Rep. 2025 Jun;8(NA). PMC11755087, F1
Pathway figure: Schematic diagram showing Toll pathway in C
